One subsystem of Recon 2, a genome-scale metabolic model of Homo sapiens, version 2.04: 62 reactions and 30 genes.

1. dimethylallyltranstransferase, EC 2.5.1.1
   Dimethylallyl diphosphate + Isopentenyl diphosphate -> Diphosphate + Geranyl diphosphate  (cytosol)
   Genes: GGPS1
   Evidence: PMID 17477828, 17477829

2. geranyltranstransferase, EC 2.5.1.10
   Isopentenyl diphosphate + Geranyl diphosphate -> Diphosphate + Farnesyl diphosphate  (cytosol)
   Genes: GGPS1
   Evidence: PMID 17477828, 17477829

3. farnesyltranstransferase, EC 2.5.1.29
   Isopentenyl diphosphate + Farnesyl diphosphate -> Diphosphate + 2-trans,6-trans,10-trans-geranylgeranyl diphosphate(3-)  (cytosol)
   Genes: GGPS1
   Evidence: PMID 17477828, 17477829

4. RE3372, EC 2.5.1.10
   Dimethylallyl diphosphate + Farnesyl diphosphate <-> Diphosphate + trans,trans,cis-geranyl-geranyl-PP  (cytosol)
   Evidence: PMID 9054372, 9741684

5. Hydroxymethylglutaryl CoA reductase (ir), EC 1.1.1.88
   2 H+ + 2 NADPH + Hydroxymethylglutaryl-CoA -> 2 NADP+ + CoA + (R)-mevalonate  (endoplasmic reticulum)
   Genes: HMGCR
   Evidence: PMID 2991281
   Note: NCD ER version - NJ

6. Hydroxymethylglutaryl CoA synthase (ir), EC 4.1.3.5
   H2O + Acetoacetyl-CoA + Acetyl-CoA -> H+ + CoA + Hydroxymethylglutaryl-CoA  (cytosol)
   Genes: (HMGCS1) or (HMGCS1)
   Evidence: PMID 1358203
   Note: NCD New assignment: EC-2.3.3.10 EC-4.1.3.5 (created 1961, deleted 2002).  Enzyme Commission Made irreversible to match KEGG data for S. aureus

7. (R)-Mevalonate:NADP+ oxidoreductase (CoA acylating) Biosynthesis of steroids EC:1.1.1.34
   2 NADP+ + CoA + (R)-mevalonate <-> 2 H+ + 2 NADPH + Hydroxymethylglutaryl-CoA  (cytosol)
   Genes: HMGCR
   Evidence: PMID 10698924, 11108725, 12454262, 3745272, 3883347

8. hydroxymethylglutaryl-CoA lyase, EC 4.1.3.4
   Hydroxymethylglutaryl-CoA -> Acetyl-CoA + acetoacetate  (peroxisome)
   Genes: HMGCL
   Evidence: PMID 11111079
   Note: TV NJ added peroxisomal version - see Olivier Biochimica et Biophysica Act 1529 (2000) 89-102

9. acetyl-CoA C-acetyltransferase, mitochondrial, EC 2.3.1.9
   2 Acetyl-CoA -> Acetoacetyl-CoA + CoA  (peroxisome)
   Genes: KRT17
   Evidence: PMID 11108725
   Note: NCD NJ - added peroxisomal version

10. (S)-3-Hydroxy-3-methylglutaryl-CoA acetoacetyl-CoA-lyase (CoA-acetylating) Synthesis and degradation of ketone bodies / Valine, leucine and isoleucine degradation / Butanoate metabolism EC:2.3.3.10
   H+ + CoA + Hydroxymethylglutaryl-CoA <-> Acetyl-CoA + Acetoacetyl-CoA + H2O  (peroxisome)
   Genes: HMGCS1
   Evidence: PMID 11087424, 11108725, 1358203, 7893153

11. cytochrome P450 lanosterol 14-alpha-demethylase (NADP), EC 1.14.14.1
   3 O2 + 2 H+ + 3 NADPH + lanosterol -> 4 H2O + 3 NADP+ + Formate + 4,4-dimethyl-5alpha-cholesta-8,14,24-trien-3beta-ol  (cytosol)
   Genes: CYP4F8
   Evidence: PMID 10405341

12. mevalonate kinase (atp), EC 2.7.1.36
   ATP + (R)-mevalonate -> H+ + ADP + (R)-5-phosphonatomevalonate(3-)  (peroxisome)
   Genes: MVK
   Evidence: PMID 11111079
   Note: peroxisomal version NJ

13. phosphomevalonate kinase, EC 2.7.4.2
   ATP + (R)-5-phosphonatomevalonate(3-) -> ADP + (R)-5-Diphosphomevalonate  (peroxisome)
   Genes: PMVK
   Evidence: PMID 11111079
   Note: peroxisomal version - NJ

14. diphosphomevalonate decarboxylase, EC 4.1.1.33
   ATP + (R)-5-Diphosphomevalonate -> ADP + CO2 + Isopentenyl diphosphate + phosphate  (peroxisome)
   Genes: MVD
   Evidence: PMID 8188698
   Note: peroxisomal version - NJ

15. dimethylallyltranstransferase, EC 2.5.1.1
   Dimethylallyl diphosphate + Isopentenyl diphosphate -> Geranyl diphosphate + Diphosphate  (peroxisome)
   Genes: FDPS
   Evidence: PMID 8188698
   Note: peroxisomal version - NJ

16. geranyltranstransferase, EC 2.5.1.10
   Isopentenyl diphosphate + Geranyl diphosphate -> Diphosphate + Farnesyl diphosphate  (peroxisome)
   Genes: FDPS
   Evidence: PMID 8188698
   Note: peroxisomal version - NJ

17. isopentenyl-diphosphate D-isomerase, EC 5.3.3.2
   Isopentenyl diphosphate <-> Dimethylallyl diphosphate  (peroxisome)
   Genes: (IDI1) or (IDI2)
   Evidence: PMID 11111079
   Note: peroxisomal version - NJ

18. cholesterol monooxygenase, EC 1.14.15.6
   H+ + NADPH + O2 + cholesterol <-> H2O + NADP+ + 20-hydroxycholesterol  (mitochondrion)
   Evidence: PMID 1525048
   Note: Acting on paired donors with incorporation of molecular oxygen With a reduced iron-sulfur protein as one donor, and incorporation of one atom of oxygen

19. sterol O-acyltransferase (acyl-Coenzyme A: cholesterol acyltransferase) 1
   R group 1 Coenzyme A + cholesterol -> CoA + cholesterol ester  (cytosol)
   Genes: SOAT1
   Evidence: PMID 15850387, 8407899
   Note: SOAT11 and SOAT12 are templates, customized rxns can be formed particular ester moieties. NJ

20. sterol O-acyltransferase (acyl-Coenzyme A: cholesterol acyltransferase) 1
   R group 2 Coenzyme A + cholesterol -> CoA + cholesterol ester  (cytosol)
   Genes: SOAT1
   Evidence: PMID 15850387, 8407899
   Note: SOAT11 and SOAT12 are templates, customized rxns can be formed particular ester moieties. NJ

21. Squalene synthase, EC 2.5.1.21
   H+ + NADPH + 2 Farnesyl diphosphate -> NADP+ + 2 Diphosphate + squalene  (endoplasmic reticulum)
   Genes: FDFT1
   Evidence: PMID 1318747
   Note: This is a lumped reaction: Rxn 1: 2 frdp -> 2 ppi + presqualene diphosphate Rxn 2: presqualene diphosphate + NADPH -> squalene + NADP NCD ER version - NJ

22. Squalene epoxidase, endoplasmic reticular (NADP), EC 1.14.99.7
   O2 + H+ + NADPH + squalene -> H2O + NADP+ + (S)-2,3-epoxysqualene  (endoplasmic reticulum)
   Genes: SQLE
   Evidence: PMID 1964954

23. lanosterol synthase, EC 5.4.99.7
   (S)-2,3-epoxysqualene -> lanosterol  (endoplasmic reticulum)
   Genes: LSS
   Evidence: PMID 17925399, 17925400, 18830876, 18830877
   Note: NCD ER version - NJ

24. Lanosterol,NADPH:oxygen oxidoreductase (14-methyl cleaving) Biosynthesis of steroids EC:1.14.13.70
   3 O2 + 2 H+ + 3 NADPH + lanosterol <-> 4 H2O + 4,4-dimethyl-5alpha-cholesta-8,14,24-trien-3beta-ol + 3 NADP+ + Formate  (endoplasmic reticulum)
   Genes: CYP51A1
   Evidence: PMID 11969204, 7946524

25. C-14 sterol reductase, EC 1.3.1.70
   H+ + 4,4-dimethyl-5alpha-cholesta-8,14,24-trien-3beta-ol + NADPH -> 14-demethyllanosterol + NADP+  (endoplasmic reticulum)
   Genes: TM7SF2
   Evidence: PMID 16784888
   Note: NCD ER version NJ

26. C-4 sterol methyl oxidase (4,4-dimethylzymosterol)
   3 O2 + 3 H+ + 3 NADPH + 14-demethyllanosterol -> 4 H2O + 3 NADP+ + 4-Methylzymosterol intermediate 1  (endoplasmic reticulum)
   Genes: MSMO1
   Note: EC 1.-.-.- NCD ER version NJ

27. C-3 sterol dehydrogenase (4-methylzymosterol)
   NADP+ + 4-Methylzymosterol intermediate 1 -> H+ + NADPH + 4-Methylzymosterol intermediate 2 + CO2  (endoplasmic reticulum)
   Genes: NSDHL
   Evidence: PMID 10710235, 14506130
   Note: NCD ER version NJ

28. C-4 methyl sterol oxidase
   O2 + NADP+ + 4-Methylzymosterol intermediate 2 -> H+ + NADPH + CO2 + zymosterol intermediate 2  (endoplasmic reticulum)
   Genes: NSDHL
   Note: double check rxn specifics - see lit ref: Marijanovic,  Molecular Endocrinology 2003 17:1715-1725 ER version NJ

29. C-3 sterol keto reductase (zymosterol)
   H+ + NADPH + zymosterol intermediate 2 -> NADP+ + zymosterol  (endoplasmic reticulum)
   Genes: HSD17B4
   Evidence: PMID 12829805

30. 24-dehydrocholesterol reductase [Precursor]
   zymosterol + FADH2 -> FAD + 5alpha-cholest-8-en-3beta-ol  (endoplasmic reticulum)
   Genes: DHCR24
   Evidence: PMID 17984220, 19520779, 19520780
   Note: lanosterol -> cholesterol pathway FAD known to be cofactor, other details missing NJ

31. 3-beta-hydroxysteroid-delta(8),delta(7)-isomerase, EC 5.3.3.5
   5alpha-cholest-8-en-3beta-ol -> 5alpha-cholest-7-en-3beta-ol  (endoplasmic reticulum)
   Genes: EBP
   Evidence: PMID 10391219
   Note: involved in lanosterol -> cholesterol pathway NJ

32. Lathosterol oxidase, EC 1.3.3.2
   O2 + H+ + NADPH + 5alpha-cholest-7-en-3beta-ol -> cholesta-5,7-dien-3beta-ol + 2 H2O + NADP+  (endoplasmic reticulum)
   Genes: (SC5D) or (CYP7A1)
   Evidence: PMID 10344195
   Note: lanosterol -> cholesterol pathway NJ

33. 7-dehydrocholesterol reductase, EC 1.3.1.21
   cholesta-5,7-dien-3beta-ol + H+ + NADPH -> NADP+ + cholesterol  (endoplasmic reticulum)
   Genes: DHCR7
   Evidence: PMID 15670717
   Note: lanosterol -> cholesterol pathway see paper refs Moebius et al PNAS 95:1899-1902 - check/re-check lit for more specific details (NADPH known to be cofactor - also NADH?, possibly rev?) NJ

34. sterol O-acyltransferase (acyl-Coenzyme A: cholesterol acyltransferase) 1
   cholesterol + R group 1 Coenzyme A -> CoA + cholesterol ester  (endoplasmic reticulum)
   Genes: SOAT1
   Evidence: PMID 15850387, 8407899
   Note: SOAT11 and SOAT12 are templates, customized rxns can be formed particular ester moieties. NJ

35. sterol O-acyltransferase (acyl-Coenzyme A: cholesterol acyltransferase) 1
   cholesterol + R group 2 Coenzyme A -> CoA + cholesterol ester  (endoplasmic reticulum)
   Genes: SOAT1
   Evidence: PMID 15850387, 8407899
   Note: SOAT11 and SOAT12 are templates, customized rxns can be formed particular ester moieties. NJ

36. lanosterol D24-reductase Biosynthesis of steroids EC:1.3.1.72
   NADP+ + 5alpha-cholest-7-en-3beta-ol <-> H+ + NADPH + 5alpha-cholesta-7,24-dien-3beta-ol  (endoplasmic reticulum)
   Genes: DHCR24
   Evidence: PMID 7946524

37. 24-dehydrocholesterol reductase [Precursor]
   FADH2 + 5alpha-cholesta-7,24-dien-3beta-ol -> FAD + 5alpha-cholest-7-en-3beta-ol  (endoplasmic reticulum)
   Genes: (DHCR24) or (CYP7A1)
   Evidence: PMID 17984220, 19520779, 19520780
   Note: lanosterol -> cholesterol pathway FAD known to be cofactor, other details missing NJ

38. 5alpha-Cholest-7-en-3beta-ol delta7-delta8-isomerase Biosynthesis of steroids EC:5.3.3.5
   5alpha-cholest-7-en-3beta-ol <-> 5alpha-cholest-8-en-3beta-ol  (endoplasmic reticulum)
   Genes: EBP
   Evidence: PMID 12133002, 4475632, 5810070

39. delta24-sterol reductase Biosynthesis of steroids EC:1.3.1.72
   H+ + NADPH + zymosterol <-> NADP+ + 5alpha-cholest-8-en-3beta-ol  (endoplasmic reticulum)
   Genes: DHCR24
   Evidence: PMID 12162789, 9291139, 9638657

40. Lathosterol oxidase, EC 1.3.3.2
   O2 + H+ + NADPH + 5alpha-cholesta-7,24-dien-3beta-ol -> 2 H2O + NADP+ + 7-dehydrodesmosterol  (endoplasmic reticulum)
   Genes: SC5D
   Evidence: PMID 10344195
   Note: lanosterol -> cholesterol pathway NJ

41. 7-dehydrocholesterol reductase, EC 1.3.1.21
   H+ + NADPH + 7-dehydrodesmosterol -> NADP+ + desmosterol  (endoplasmic reticulum)
   Genes: DHCR7
   Evidence: PMID 9465114
   Note: lanosterol -> cholesterol pathway see paper refs Moebius et al PNAS 95:1899-1902 - check/re-check lit for more specific details (NADPH known to be cofactor - also NADH?, possibly rev?) NJ

42. 24-dehydrocholesterol reductase [Precursor]
   FADH2 + desmosterol -> cholesterol + FAD  (endoplasmic reticulum)
   Genes: DHCR24
   Evidence: PMID 17984220, 19520779, 19520780
   Note: lanosterol -> cholesterol pathway FAD known to be cofactor, other details missing NJ

43. 3-beta-hydroxysteroid-delta(8),delta(7)-isomerase, EC 5.3.3.5
   zymosterol -> 5alpha-cholesta-7,24-dien-3beta-ol  (endoplasmic reticulum)
   Genes: EBP
   Evidence: PMID 10391219
   Note: involved in lanosterol -> cholesterol pathway NJ

44. C-4 methyl sterol oxidase
   O2 + 4-Methylzymosterol intermediate 2 + NAD+ -> H+ + CO2 + NADH + zymosterol intermediate 2  (endoplasmic reticulum)
   Genes: (MSMO1) or (NSDHL)
   Note: double check rxn specifics - see lit ref: Marijanovic,  Molecular Endocrinology 2003 17:1715-1725 ER version NJ

45. C-3 sterol dehydrogenase (4-methylzymosterol), EC 5.3.3.1
   4-Methylzymosterol intermediate 1 + NAD+ -> H+ + 4-Methylzymosterol intermediate 2 + CO2 + NADH  (endoplasmic reticulum)
   Genes: NSDHL
   Evidence: PMID 12829805
   Note: NCD ER version NJ

46. 4,4-dimethyl-5a-cholesta-8,24-dien-3b-ol:NADP+ D14-oxidoreductase Biosynthesis of steroids EC:1.3.1.70
   14-demethyllanosterol + NADP+ <-> H+ + 4,4-dimethyl-5alpha-cholesta-8,14,24-trien-3beta-ol + NADPH  (endoplasmic reticulum)
   Genes: TM7SF2
   Evidence: PMID 11969204, 7946524

47. Presqualene diphosphate:farnesyl-diphosphate farnesyltransferase Biosynthesis of steroids EC:2.5.1.21
   H+ + NADPH + presqualene diphosphate(3-) <-> NADP+ + Diphosphate + squalene  (endoplasmic reticulum)
   Genes: FDFT1
   Evidence: PMID 10449533, 1527001, 7864626, 8509416

48. Farnesyl-diphosphate:farnesyl-diphosphate farnesyltransferase Biosynthesis of steroids EC:2.5.1.21
   2 Farnesyl diphosphate <-> Diphosphate + presqualene diphosphate(3-)  (endoplasmic reticulum)
   Genes: FDFT1
   Evidence: PMID 11108725, 1527001, 17180682, 7864626, 8509416

49. RE2220
   O2 + H+ + NADH + cholesta-5,7-dien-3beta-ol -> H2O + NAD+ + 27alpha-hydroxy-7-dehydrocholesterol  (cytosol)
   Evidence: PMID 11254748, 12581873

50. RE2407
   H+ + NADPH + lanosterol <-> NADP+ + 24,25-Dihydrolanosterol  (cytosol)

51. RE3180
   CO2 + 3 24,25-Dihydrolanosterol <-> 2 H2O + 3 4,4-dimethylcholesta-8(9),14-dien-3beta-ol + 4 one carbon unit  (cytosol)
   Evidence: PMID 11111101

52. RE3134, EC 1.3.1.70
   H+ + NADPH + 4,4-dimethylcholesta-8(9),14-dien-3beta-ol <-> NADP+ + 4,4-dimethylcholesta-8(9)-en-3beta-ol  (cytosol)
   Genes: TM7SF2
   Evidence: PMID 11111101

53. RE2410, EC 1.3.1.21
   H+ + NADPH + cholesta-5,7,24-trien-3beta-ol <-> NADP+ + desmosterol  (cytosol)
   Evidence: PMID 11111101

54. RE2410, EC 1.3.1.21
   H+ + NADPH + cholesta-5,7,24-trien-3beta-ol <-> NADP+ + desmosterol  (nucleus)
   Genes: DHCR7
   Evidence: PMID 11111101

55. RE3129
   H+ + NADPH + desmosterol <-> NADP+ + cholesterol  (nucleus)
   Evidence: PMID 11111101

56. RE3134, EC 1.3.1.70
   H+ + NADPH + 4,4-dimethylcholesta-8(9),14-dien-3beta-ol <-> NADP+ + 4,4-dimethylcholesta-8(9)-en-3beta-ol  (endoplasmic reticulum)
   Genes: TM7SF2
   Evidence: PMID 11111101

57. RE3136, EC 5.3.3.5
   cholesta-8(9)-en-3beta-ol <-> 5alpha-cholest-7-en-3beta-ol  (cytosol)
   Genes: EBP
   Evidence: PMID 11111101

58. RE3181
   CO2 + 3 lanosterol -> 2 H2O + 3 4,4-dimethyl-5alpha-cholesta-8,14,24-trien-3beta-ol + 4 one carbon unit  (cytosol)
   Evidence: PMID 11111101 Closed in the default model.

59. esterification of cholesterol to cholesterol ester within enterocytes
   R total Coenzyme A + cholesterol -> CoA + cholesterol ester  (cytosol)
   Genes: (SOAT2) or (SOAT1)
   Note: re-formation of cholesterol ester within enterocytes, then exit in chylomicrons into the lymph.

60. Hydroxymethylglutaryl CoA synthase (ir), EC 4.1.3.5
   H2O + Acetyl-CoA + Acetoacetyl-CoA -> H+ + CoA + Hydroxymethylglutaryl-CoA  (mitochondrion)
   Genes: HMGCS2
   Evidence: PMID 7893153
   Note: NCD New assignment: EC-2.3.3.10 EC-4.1.3.5 (created 1961, deleted 2002).  Enzyme Commission mitochondrial enzyme NJ Made irreversible to match KEGG data for S. aureus

61. hydroxymethylglutaryl-CoA lyase, EC 4.1.3.4
   Hydroxymethylglutaryl-CoA -> Acetyl-CoA + acetoacetate  (mitochondrion)
   Genes: (HMGCL) or (HMGCLL1)
   Evidence: PMID 11129331

62. Acetoacetate:CoA ligase (AMP-forming) Butanoate metabolism EC:6.2.1.16
   CoA + acetoacetate + ATP -> Acetoacetyl-CoA + AMP + Diphosphate  (mitochondrion)
   Genes: AACS
   Evidence: PMID 4073493

Genes: KRT17, TM7SF2, NSDHL, HSD17B4, MSMO1, DHCR24, CYP7A1, DHCR7, GGPS1, FDPS, MVD, EBP, HMGCR, HMGCS1, HMGCS2, HMGCL, HMGCLL1, IDI1, IDI2, CYP4F8, LSS, SC5D, MVK, PMVK, SOAT1, SQLE, FDFT1, AACS, CYP51A1, SOAT2

Subsystem: Cholesterol metabolism